Ligand: GSK682753A
Type: synthetic organic

Targets:
1. GPR183 [GPR183] (agonist, inverse agonist; pIC50 8.6; human; PMID 21673108)
2. GPR183 [GPR183] (agonist, inverse agonist; pIC50 7.3; human; PMID 21673108)